EC 3.2.1.60: glucan 1,4-alpha-maltotetraohydrolase (BRENDA)
Reaction: (Glcalpha(1-4))n + H2O = (Glcalpha(1-4))n-4 + (Glcalpha(1-4))4
Class: Hydrolases > Glycosylases > Glycosidases, i.e. enzymes that hydrolyse O- and S-glycosyl compounds
Synonyms: exo-malto tetraohydrolase, maltotetraohydrolase, exo-, exomaltotetraohydrolase, exo-maltotetraohydrolase, G4-amylase, G4-exo-alpha-amylase, Maltotetraose-forming amylase, Maltotetraose-forming exo-amylase, maltotriose-forming exo-amylase, G4-1, G4-2, maltotetraose-forming alpha-amylase, maltotetraose-producing amylase, maltotetraose-producing enzyme

Robyt, J.F.; Ackerman, R.J. Isolation, purification, and characterization of a maltotetraose-producing amylase from Pseudomonas stutzeri (1971), Arch. Biochem. Biophys., 145, 105-114.
Organisms: Pseudomonas stutzeri
Substrates and products: amylopectin + H2O -> maltotetraose + ?; maltoheptaose + H2O -> maltotetraose + maltotriose; maltohexaose + H2O -> maltotetraose + maltose
Specific activity: 2590 µmol/min/mg
Localisation: extracellular
Subunits: oligomer (x * 12500, dimers, tetramers, hexamers, octamers or decamers, concentration dependent)
Molecular weight: 12500 Da (x * 12500, dimers, tetramers, hexamers, octamers or decamers, concentration dependent); 125000 Da (gel filtration)
pH optimum: 8
pH range: 4.5-10.5 (95% of maximum activity at pH 7 and pH 9.5, pH 4.5, 40% of maximal activity, pH 10.5, 82% of maximal activity)
Temperature optimum: 47 °C
Temperature range: 15-60 °C (15°C, 20% of maximal activity, 60°C, 30% of maximal activity)
Stability: dialysis, 4°C, prolonged periods, complete loss of activity

Dellweg, H.; John, M.; Schmidt, J. Amylases from Pseudomonas stutzeri. Affinity chromatography of exo-maltotetraohydrolase using Sephadex G-100 as an adsorbent (1975), Eur. J. Appl. Microbiol. Biotechnol., 1, 191-198.
Organisms: Pseudomonas stutzeri, Pseudomonas stutzeri NRRL B-3389
Protein: NRRL B-3389 [Pseudomonas stutzeri, Pseudomonas stutzeri NRRL B-3389]
Substrates and products: starch + H2O -> maltotetraose [Pseudomonas stutzeri, Pseudomonas stutzeri NRRL B-3389]
Localisation: extracellular [Pseudomonas stutzeri]

Sakano, Y.; Kashiyama, E.; Kobayashi, T. Purification of alpha-maltotetraose-forming exo-amylase of Pseudomonas stutzeri-two forms of the amylase and their enzymatic properties (1983), Agric. Biol. Chem., 47, 1761-1768.
Organisms: Pseudomonas stutzeri, Pseudomonas stutzeri NRRL B-3389
Protein: NRRL B-3389 [Pseudomonas stutzeri, Pseudomonas stutzeri NRRL B-3389]
Substrates and products: amylopectin + H2O -> maltotetraose + ? [Pseudomonas stutzeri, Pseudomonas stutzeri NRRL B-3389]; amylose + H2O -> maltotetraose [Pseudomonas stutzeri, Pseudomonas stutzeri NRRL B-3389]; glycogen + H2O -> maltotetraose (oyster and shellfish glycogen) [Pseudomonas stutzeri, Pseudomonas stutzeri NRRL B-3389]; oyster glycogen + H2O -> maltotetraose + ? [Pseudomonas stutzeri, Pseudomonas stutzeri NRRL B-3389]; starch + H2O -> maltotetraose [Pseudomonas stutzeri, Pseudomonas stutzeri NRRL B-3389]
Inhibitors (-): Al3+ (F1 and F2 form 30% inhibition) [Pseudomonas stutzeri]; Co2+ (F1 and F2 form 47% inhibition) [Pseudomonas stutzeri]; Cu2+ (F1 and F2 form 92% inhibition) [Pseudomonas stutzeri]; Fe2+ (F1 form, 96% F2 form, 98% inhibition) [Pseudomonas stutzeri]; Fe3+ (F1 form, 75% F2 form, 76% inhibition) [Pseudomonas stutzeri]; Hg2+ (F1 and F2 form, complete inhibition) [Pseudomonas stutzeri]; N-bromosuccinimide (F1 form, pH 6.5 complete inhibition, pH 8.0, 93% inhibition, F2 form, pH 6.5, 95% inhibition, pH 8.0, 28% inhibition) [Pseudomonas stutzeri]; Ni2+ (F1 form 62%, F2 form 67% inhibition) [Pseudomonas stutzeri]; Zn2+ (F1 form 94%, F2 form 96% inhibition) [Pseudomonas stutzeri]
KM: 0.32 mM for amylose (F1 and F2 form) [Pseudomonas stutzeri]; 5.7 mM for starch (F2 form) [Pseudomonas stutzeri]; 5.9 mM for starch (shellfish glycogen, F1 and F2 form) [Pseudomonas stutzeri]; 5.9 mM for starch (F1 form) [Pseudomonas stutzeri]; 6.7 mM for oyster glycogen (F2 form) [Pseudomonas stutzeri]; 7.1 mM for oyster glycogen (F1form) [Pseudomonas stutzeri]
Specific activity: 102 µmol/min/mg (F2 form) [Pseudomonas stutzeri]; 104 µmol/min/mg (F1 form) [Pseudomonas stutzeri]
Molecular weight: 55000 Da (F1 and F2 form, SDS-PAGE) [Pseudomonas stutzeri]
pH optimum: 7.8-8.2 (F1 and F2 form) [Pseudomonas stutzeri]
Temperature optimum: 45 °C (pH 8.0, F1 and F2 form) [Pseudomonas stutzeri]
Temperature range: 25-65 °C (F1 and F2 form 25°C, 60% of maximal activity, 65°C, 20% of maximal activity) [Pseudomonas stutzeri]
pH stability: 5.5-11 (30°C, 60 min, presence of CaCl2, stable between) [Pseudomonas stutzeri]; 6.5-8.5 (absence of Ca2+, 30°C, 60 min stable between) [Pseudomonas stutzeri]
Thermal stability: 40 °C (F1 and F2 form, stable below on the treatment at pH 8.0, 60 min in the presence or absence of 5 mM CaCl2) [Pseudomonas stutzeri]; 55 °C (F1 and F2 form, complete loss of activity in the absence of Ca2+) [Pseudomonas stutzeri]; 60 °C (F1 and F2 form, complete loss of activity in the presence of Ca2+) [Pseudomonas stutzeri]
Stability: Ca2+ stabilizes [Pseudomonas stutzeri]
Purification: two active forms, F1 and F2 [Pseudomonas stutzeri]

Kimura, T.; Ogata, M.; Yoshida, M.; Nakakuki, T. Continuous production of maltotetraose using immobilized Pseudomonas stutzeri (1988), Biotechnol. Bioeng., 32, 669-676.
Organisms: Pseudomonas stutzeri
Substrates and products: starch + H2O -> maltotetraose
Temperature optimum: 55 °C (immobilized enzyme)

Kimura, T.; Ogata, M.; Yoshida, M.; Nakakuki, T. Stability of immobilized maltotetraose-forming amylase from Pseudomonas stutzeri (1989), Biotechnol. Bioeng., 33, 845-855.
Organisms: Pseudomonas stutzeri
Substrates and products: starch + H2O -> maltotetraose
Stability: Ca2+ stabilizes immobilized enzyme

Zhou, J.; Takano, T.; Kobayashi, S. Cloning of exo-maltotetrahydrolase gene from Pseudomonas saccharophila in Escherichia coli (1989), Agric. Biol. Chem., 53, 301-302.
Organisms: Pelomonas saccharophila, Pelomonas saccharophila IAM 1504
Protein: IAM 1504 [Pelomonas saccharophila, Pelomonas saccharophila IAM 1504]
Substrates and products: starch + H2O -> maltotetraose [Pelomonas saccharophila, Pelomonas saccharophila IAM 1504]
Cloning: expression in Escherichia coli [Pelomonas saccharophila]

Nakada, T.; Kubota, M.; Sakai, S.; Tsujisaka, Y. Purification and characterization of two forms of maltotetraose-forming amylase from Pseudomonas stutzeri (1990), Agric. Biol. Chem., 54, 737-743.
Organisms: Pseudomonas stutzeri, Pseudomonas stutzeri MO-19
Protein: MO-19 [Pseudomonas stutzeri, Pseudomonas stutzeri MO-19]
Substrates and products: amylopectin + H2O -> maltotetraose + ? [Pseudomonas stutzeri, Pseudomonas stutzeri MO-19]; glycogen + H2O -> maltotetraose [Pseudomonas stutzeri, Pseudomonas stutzeri MO-19]; starch + H2O -> maltotetraose [Pseudomonas stutzeri, Pseudomonas stutzeri MO-19]
Specific activity: 313 µmol/min/mg (G4-1 form) [Pseudomonas stutzeri]; 364 µmol/min/mg (G4-2 form) [Pseudomonas stutzeri]
Molecular weight: 46000 Da (G4-2 form, SDS-PAGE) [Pseudomonas stutzeri]; 57000 Da (G4-1 form, SDS-PAGE) [Pseudomonas stutzeri]
pH optimum: 7 (G4-1 and G4-2 form) [Pseudomonas stutzeri]
Temperature optimum: 50 °C (G4-1 and G4-2 form) [Pseudomonas stutzeri]
pH stability: 6.5-9.5 (G4-1 and G4-2 form, stable between) [Pseudomonas stutzeri]
Thermal stability: 50 °C (G4-1-form heat-sensitive than G4-2 form) [Pseudomonas stutzeri]
Purification: two active forms, G4-1 and G4-2 [Pseudomonas stutzeri]

Takasaki, Y.; Shinohara, H.; Tsuruhisa, M.; Hayashi, S.; Imada, K. Maltotetraose-producing amylase from Bacillus sp. MG-4 (1991), Agric. Biol. Chem., 55, 1715-1720.
Organisms: Niallia circulans, Niallia circulans MG-4
Protein: MG-4 [Niallia circulans, Niallia circulans MG-4]
Substrates and products: amylopectin + H2O -> maltotetraose + ? [Niallia circulans, Niallia circulans MG-4]; amylose + H2O -> maltotetraose [Niallia circulans, Niallia circulans MG-4]; glycogen + H2O -> maltotetraose [Niallia circulans, Niallia circulans MG-4]; starch + H2O -> maltotetraose [Niallia circulans, Niallia circulans MG-4]
Inhibitors (-): Cu2+ [Niallia circulans]; Hg2+ [Niallia circulans]; Zn2+ [Niallia circulans]
Molecular weight: 10000 Da (gel filtration) [Niallia circulans]
pH optimum: 7.5 [Niallia circulans]
Temperature optimum: 50 °C [Niallia circulans]
Temperature range: 40-55 °C (40°C and 55°C, 80% of maximal activity) [Niallia circulans]
pH stability: 7-9 (stable between) [Niallia circulans]
Thermal stability: Ca2+ protects enzyme from heat [Niallia circulans]; 40 °C (unstable below) [Niallia circulans]
Purification: partial [Niallia circulans]

Zhou, J.; Baba, T.; Takano, T.; Kobayashi, S.; Arai, Y. Properties of the enzyme expressed by the Pseudomonas saccharophila maltotetrahydrolase gene (mta) in Escherichia coli (1992), Carbohydr. Res., 223, 255-261.
Organisms: Pelomonas saccharophila
Substrates and products: amylopectin + H2O -> maltotetraose + ? (recombinant and native enzyme); amylose + H2O -> maltotetraose (recombinant and native enzyme); glycogen + H2O -> maltotetraose (recombinant and native enzyme, oyster and rabbit liver glycogen); starch + H2O -> maltotetraose (recombinant and native enzyme)
Inhibitors (-): Ag+ (AgNO3, recombinant and native enzyme); Cu2+ (CuSO4, recombinant and native enzyme); Fe3+ (FeCl3, recombinant and native enzyme); Pb2+ (Pb(OAc)2, recombinant and native enzyme); Zn2+
Molecular weight: 56000 Da (recombinant and native enzyme, SDS-PAGE)
pH optimum: 6.5 (recombinant and native enzyme)
pH range: 4-9 (recombinant and native enzyme, pH 4.0, 30%, pH 9.0, 50% of maximal activity)
Temperature optimum: 45 °C (recombinant and native enzyme)
Thermal stability: 2 mM CaCl2, thermal stability of the recombinant and native enzymes increase; 40 °C (recombinant and native enzyme stable on heating in 10 mM acetate buffer, pH 6.0, 30 min, 40°C and below); 60 °C (recombinant and native enzyme, complete loss of activity)
Cloning: expression in Escherichia coli

Fogarty, W.M.; Bourke, A.C.; Kelly, C.T.; Doyle, E.M. A constitutive maltotetraose-producing amylase from Pseudomonas sp. IMD 353 (1994), Appl. Microbiol. Biotechnol., 42, 198-203.
Organisms: Pseudomonas sp., Pseudomonas sp. IMD 353
Protein: IMD 353 [Pseudomonas sp., Pseudomonas sp. IMD 353]
Reaction and mechanism: (Glcalpha(1-4))n + H2O = (Glcalpha(1-4))n-4 + (Glcalpha(1-4))4 (endo-acting mechanism producing maltotetraose in the alpha-anomeric form) [Pseudomonas sp.]
Substrates and products: constitutive maltotetraose-producing amylase using glycose as carbon source [Pseudomonas sp., Pseudomonas sp. IMD 353]; starch + H2O -> maltotetraose [Pseudomonas sp., Pseudomonas sp. IMD 353]

Woo, G.J.; McCord, J.D. Bioconversion of starches into maltotetraose using Pseudomonas stutzeri maltotetraohydrolase in a membrane recycle bioreactor: effect of multiple enzyme systems and mass balance study (1994), Enzyme Microb. Technol., 16, 1016-1020.
Organisms: Pseudomonas stutzeri, Pseudomonas stutzeri NRRL B-3389
Protein: NRRL B-3389 [Pseudomonas stutzeri, Pseudomonas stutzeri NRRL B-3389]
Substrates and products: starch + H2O -> maltotetraose [Pseudomonas stutzeri, Pseudomonas stutzeri NRRL B-3389]
Application: analysis (bioconversion of starch into maltotetraose in a membrane recycle bioreactor) [Pseudomonas stutzeri]

Kim, T.U.; Gu, B.G.; Jeong, J.Y.; Byun, S.M.; Shin, Y.C. Purification and characterization of a maltotetraose-forming alkaline alpha-amylase from an alkalophilic Bacillus strain, GM8901 (1995), Appl. Environ. Microbiol., 61, 3105-3112.
Organisms: Bacillus sp. (in: Bacteria), Bacillus sp. (in: Bacteria) GM8901
Protein: GM8901 [Bacillus sp. (in: Bacteria), Bacillus sp. (in: Bacteria) GM8901]
Reaction and mechanism: (Glcalpha(1-4))n + H2O = (Glcalpha(1-4))n-4 + (Glcalpha(1-4))4 (exo-cleavage mechanism) [Bacillus sp. (in: Bacteria)]
Natural substrates and products: five alkaline amylases are produced in culture broth [Bacillus sp. (in: Bacteria), Bacillus sp. (in: Bacteria) GM8901]
Substrates and products: amylopectin + H2O -> maltotetraose + ? [Bacillus sp. (in: Bacteria)]; amylose + H2O -> maltotetraose [Bacillus sp. (in: Bacteria), Bacillus sp. (in: Bacteria) GM8901]; maltoheptaose + H2O -> maltotetraose + maltotriose [Bacillus sp. (in: Bacteria)]; maltohexaose + H2O -> maltotetraose + maltose [Bacillus sp. (in: Bacteria), Bacillus sp. (in: Bacteria) GM8901]; maltopentaose + H2O -> ? [Bacillus sp. (in: Bacteria), Bacillus sp. (in: Bacteria) GM8901]; starch + H2O -> maltotetraose [Bacillus sp. (in: Bacteria), Bacillus sp. (in: Bacteria) GM8901]
Metals and ions: Ag+ (1 mM AgNO3 activates) [Bacillus sp. (in: Bacteria)]; Ca2+ (1 mM CaCl2 activates) [Bacillus sp. (in: Bacteria)]; Co2+ (1 mM CoCl2 activates) [Bacillus sp. (in: Bacteria)]; Cu2+ (1 mM CuCl2 activates) [Bacillus sp. (in: Bacteria)]; Mg2+ (1 mM MgCl2 activates) [Bacillus sp. (in: Bacteria)]
Inhibitors (-): EDTA (1 mM, 82% inhibition) [Bacillus sp. (in: Bacteria)]; Hg2+ (1 mM HgCl2, complete inhibition) [Bacillus sp. (in: Bacteria)]; phenylmethylsulfonyl fluoride (1 mM, 4°C, 10 h incubation, 76% inhibition) [Bacillus sp. (in: Bacteria)]
Specific activity: 158 µmol/min/mg [Bacillus sp. (in: Bacteria)]
Localisation: extracellular [Bacillus sp. (in: Bacteria)]
Molecular weight: 97000 Da (SDS-PAGE) [Bacillus sp. (in: Bacteria)]
pH optimum: 10.5-12 [Bacillus sp. (in: Bacteria)]
pH range: 6-13 (pH 6.0, 30%, pH 13.0, 55% of maximal activity) [Bacillus sp. (in: Bacteria)]
Temperature optimum: 60 °C [Bacillus sp. (in: Bacteria)]
Temperature range: 30-80 °C (30°C, 40% of maximal activity, 80°C, 20% of maximal activity) [Bacillus sp. (in: Bacteria)]
pH stability: 6-13 (stable between, 85-100% of maximal activity) [Bacillus sp. (in: Bacteria)]
Thermal stability: 60 °C (1 mM CaCl2 and 1% soluble starch enhance thermostability) [Bacillus sp. (in: Bacteria)]

Kobayashi, S.; Takaki, Y.; Kobata, K.; Takami, H.; Inoue, A. Characterization of maltotetraohydrolase produced Pseudomonas sp. MS300 isolated from the deepest site of the Mariana Trench (1998), Extremophiles, 2, 401-407.
Organisms: Pseudomonas sp., Pseudomonas sp. MS300
Protein: MS300 [Pseudomonas sp., Pseudomonas sp. MS300]
Natural substrates and products: more amylase production under high hydrostatic pressure than under atmospheric pressure [Pseudomonas sp., Pseudomonas sp. MS300]
Substrates and products: starch + H2O -> maltotetraose (amylase A and B potato starch) [Pseudomonas sp., Pseudomonas sp. MS300]
Inhibitors (-): Cu2+ (1 mM CuCl2, amylase A, 98% inhibition, amylase B, complete inhibition) [Pseudomonas sp.]; Fe3+ (1 mM FeCl3, amylase A, 73% inhibition, amylase B, 87% inhibition) [Pseudomonas sp.]; Hg2+ (1 mM HgCl2, amylase A, 99% inhibition, amylase B, 97% inhibition) [Pseudomonas sp.]; Zn2+ (1 mM ZnCl2, amylase A 99% inhibition, amylase B, 97% inhibition) [Pseudomonas sp.]
Specific activity: 1544 µmol/min/mg (amylase A) [Pseudomonas sp.]; 1775 µmol/min/mg (amylase B) [Pseudomonas sp.]
pH optimum: 6.3 (amylase A, 40°C) [Pseudomonas sp.]; 7.8 (amylase B, 40°C) [Pseudomonas sp.]
Temperature optimum: 50 °C (amylase A and B) [Pseudomonas sp.]
pH stability: 7-9 (amylase B, 40°C, 30 min, stable between) [Pseudomonas sp.]; 7-8 (amylase A, 40°C, 30 min, stable between) [Pseudomonas sp.]
Thermal stability: 40 °C (amylase A and B, pH 7, full activity below) [Pseudomonas sp.]; 60 °C (10 min, amylase A and B, inactivation) [Pseudomonas sp.]
Purification: amylase A and B [Pseudomonas sp.]

Yoshioka, Y.; Hasegawa, K.; Matsuura, Y.; Katsube, Y.; Kubota, M. Crystal structures of a mutant maltotetraose-forming exo-amylase cocrystallized with maltopentaose (1997), J. Mol. Biol., 271, 619-628.
Organisms: Pseudomonas stutzeri
Crystal structure: mutant E219Q
Organism: mutant E219Q

Morishita, Y.; Hasegawa, K.; Matsuura, Y.; Katsube, Y.; Kubota, M.; Sakai, S. Crystal structure of a maltotetraose-forming exo-amylase from Pseudomonas stutzeri (1997), J. Mol. Biol., 267, 661-672.
Organisms: Pseudomonas stutzeri
Substrates and products: starch + H2O -> maltotetraose
Molecular weight: 47200 Da (calculation from sequence of amino acid)
Crystal structure: X-ray structure analysis

Mezaki, Y.; Katsuya, Y.; Kubota, M.; Matsuura, Y. Crystallization and structural analysis of intact maltotetraose-forming exo-amylase from Pseudomonas stutzeri (2001), Biosci. Biotechnol. Biochem., 65, 222-225.
Organisms: Pseudomonas stutzeri
Substrates and products: maltotriose-forming exo-amylase, enzyme exists in two forms: the 57 kDa G4-1 with a raw starch binding domain and the 46 kDa G4-2, which is a spontaneous hydrolysis product of G4-1 lacking the raw starch binding domain, domain structure
Subunits: x * 57000, G4-1, SDS-PAGE, x * 46000, G4-2
Molecular weight: 46000 Da (x * 57000, G4-1, SDS-PAGE, x * 46000, G4-2); 57000 Da (x * 57000, G4-1, SDS-PAGE, x * 46000, G4-2)
Crystal structure: 57 kDa G4-1, X-ray analysis
Names used: G4-1 (enzyme exists in two forms: G4-1 and G4-2); G4-2 (enzyme exists in two forms: G4-1 and G4-2); G4-amylase; maltotriose-forming exo-amylase

Derde, L.J.; Gomand, S.V.; Courtin, C.M.; Delcour, J.A. Characterisation of three starch degrading enzymes: thermostable beta-amylase, maltotetraogenic and maltogenic alpha-amylases (2012), Food Chem., 135, 713-721.
Organisms: Pelomonas saccharophila
Substrates and products: amylopectin + H2O -> maltotetraose + ?; amylose + H2O -> maltotetraose + ? (enzyme hydrolysates of amylose contains a considerably lower concentration of reducing sugars); azurine cross-linked amylose + H2O -> maltotetraose + ?; maize starch + H2O -> maltotetraose + ? (the enzyme decreases the end viscosity of the maize starch suspension); the enzyme has a low degree of multiple attack, enzyme action pattern, overview
Source tissue: commercial preparation
Subunits: x * 47000, SDS-PAGE
Molecular weight: 47000 Da (x * 47000, SDS-PAGE)
pH optimum: 6 (assay at)
Temperature optimum: 60 °C
Thermal stability: 40 °C (pH 6.0, 30 min, completely stable up to); 70 °C (pH 6.0, 30 min, 80% activity remaining); 80 °C (pH 6.0, 30 min, 30% activity remaining); 90 °C (pH 6.0, 30 min, inactivation)
Names used: maltotetraose-forming alpha-amylase

Bae, W.; Lee, S.H.; Yoo, S.H.; Lee, S. Utilization of a maltotetraose-producing amylase as a whole wheat bread improver: dough rheology and baking performance (2014), J. Food Sci., 79, E1535-E1540.
Organisms: Bacillus licheniformis
Natural substrates and products: starch + H2O -> maltotetraose + ? (the enzyme is capable of producing more than 45% maltotetraose from liquefied starch under optimal conditions)
Substrates and products: 4-nitrophenyl-maltopentaoside + H2O -> 4-nitrophenol + maltopentaose
Source tissue: commercial preparation (recombinant enzyme)
pH optimum: 5-5.5
Temperature optimum: 65 °C
Application: food industry (utilization of a maltotetraose-producing amylase as a whole wheat bread improver of the baking performance of whole-grain wheat flour, overview. Whole-grain bread dough prepared with the enzyme shows reduced water absorption and increased development time, while the dough stability is not affected. Also, the enzyme-treated samples exhibit lower Mixolab torque values than the control upon heating and cooling. The viscous characteristics of whole-grain bread dough become dominant with increasing levels of the enzyme. The enzyme delays the crumb firming of whole-grain wheat bread during a 7-d storage period and can function as an antiretrogradation agent to enhance the quality attributes of whole-grain wheat bread)
Names used: G4-amylase; maltotetraose-producing amylase; maltotetraose-producing enzyme